EC 4.2.1.96: 4a-hydroxytetrahydrobiopterin dehydratase (BRENDA) (part 1 of 2)
Reaction: 4a-hydroxytetrahydrobiopterin = 6,7-dihydrobiopterin + H2O
Class: Lyases > Carbon-oxygen lyases > Hydro-lyases
Synonyms: More, 4 alpha-Hydroxy-tetrahydropterin dehydratase, Pterin-4 alpha-carbinolamine dehydratase, Pterin-4a-carbinolamine dehydratase (Aquifex aeolicus gene phhB), GenBank AE000671-derived protein GI 2982796, Dehydratase, 4a-carbinolamine, 4a-Carbinolamine dehydratase, 4a-Hydroxytetrahydrobiopterin dehydratase, 4a-Hydroxytetrahydropterin dehydratase, Pterin-4alpha-carbinolamine dehydratase, Pterin-4a-carbinolamine dehydratase, Phenylalanine hydroxylase-stimulating protein/pterin-4alpha-carbinolamine dehydratase, PHS/PCD, PCD/PhhB, PCD/DCoH, DCoH/PCD, Dimerization factor of HNF1/pterin-4alpha-carbinolamine dehydratase, Pterin-4a-carbinolamine dehydratase/dimerization cofactor of HNF1, Pterin-4-alpha-carbinolamine dehydratase, PCDH, Pterin-4alpha-carbinolamine dehydratase (PCD)/dimerization cofactor for the transcription factor HBF-1alpha, P4aCD, 4-alpha-hydroxy-tetrahydropterin dehydratase, cDcoH, DCoH, Dimerization cofactor of hepatocyte nuclear factor 1-alpha, Dimerization cofactor of HNF1, PCD, Phenylalanine hydroxylase-stimulating protein, PHS, Pterin carbinolamine dehydratase, XDCoH, DcoH2, PhhB, carbinolamine-4a-dehydratase, DCoHalpha, 4a-hydroxytetrahydrobiopterin dehydratases, pterin 4a-carbinolamine dehydratase, 4-alpha-hydroxytetrahydrobiopterin dehydratase
BRENDA pathways: phenylalanine metabolism
KEGG pathways: Folate biosynthesis
MetaCyc pathways: L-phenylalanine degradation V; tetrahydropteridine recycling

Hauer, C.R.; Rebrin, I.; Thoeny, B.; Neuheiser, F.; Curtius, H.C.; Hunziker, P.; Blau, N.; Ghisla, S.; Heizmann, C.W. Phenylalanine hydoxylase-stimulating protein/pterin-4alpha-carbinolamine dehydratase from rat and human liver (1993), J. Biol. Chem., 268, 4828-4831.
Organisms: Homo sapiens, Rattus norvegicus
Natural substrates and products: the cytosolic enzyme is involved in the regeneration of tetrahydrobiopterin, the cofactor of aromatic amino acid monooxygenases [Homo sapiens, Rattus norvegicus]; the enzyme is essentially identical to a cofactor that regulates dimerization of a nuclear homeodomain-containing protein involved in transcription [Homo sapiens, Rattus norvegicus]
Specific activity: 5.2 µmol/min/mg [Homo sapiens]
Localisation: cytosol [Homo sapiens, Rattus norvegicus]
Source tissue: liver [Homo sapiens, Rattus norvegicus]
Subunits: tetramer (4 * 12000, SDS-PAGE) [Homo sapiens, Rattus norvegicus]
Molecular weight: 12000 Da (4 * 12000, SDS-PAGE) [Homo sapiens, Rattus norvegicus]; 45000 Da (gel filtration) [Homo sapiens, Rattus norvegicus]

Rebrin, I.; Bailey, S.W.; Ayling, J.E. Activity of the bifunctional protein 4alpha-hydroxy-tetrahydropterin dehydratase/DCOH during human fetal development: correlation with dihydropteridine reductase activity and tetrahydrobiopterin levels (1995), Biochem. Biophys. Res. Commun., 217, 958-965.
Organisms: Homo sapiens
Natural substrates and products: the codevelopment of 4a-hydroxytetrahydropterin dehydratase with dihydropteridine reductase strongly supports a physiologically significant role for the dehydratase in tetrahydrobiopterin regeneration
Substrates and products: 4a-Hydroxy-6(S)-propyltetrahydropterin -> Quinoid 6(S)-propyldihydropterin
KM: 0.0013 mM for 4a-Hydroxy-6(S)-propyltetrahydropterin (fetal and adult enzyme)
Localisation: cytosol
Source tissue: liver (fetal and adult)

Curtius, H.C.; Ghisla, S.; Hasegawa, H.; Blau, N.; Rebrin, I. Progress in the study of biosynthesis and role of 7-substituted pterins: function of pterin-4a-carbinolamine dehydratase (1993), Adv. Exp. Med. Biol., 338, 107-110.
Organisms: Homo sapiens
Natural substrates and products: a defect in 4a-hydroxytetrahydrobiopterin dehydratase provoces the conversion of the 6-substituted pterins to their 7-substituted isomers

Thoeny, B.; Neuheiser, F.; Blau, N.; Heizmann, C.W. Characterization of the human PCBD gene encoding the bifunctional protein pterin-4alpha-carbinolamine dehydratase/dimerization cofactor for the transcription factor HNF-1alpha (1995), Biochem. Biophys. Res. Commun., 210, 966-973.
Organisms: Homo sapiens
Source tissue: liver

K๖ster, S.; Stier, G.; Kubasch, N.; Curtius, H.C.; Ghisla, S. Pterin-4alpha-carbinolamine dehydratase from Pseudomonas aeruginosa: characterization, catalytic mechanism and comparison to the human enzyme (1998), Biol. Chem., 379, 1427-1432.
Organisms: Homo sapiens, Pseudomonas aeruginosa
Protein: wild type and mutant enzymes E57A, H61A, H62A, H79A, Y69F, and D60A and double-mutant H61A,H62A expressed in Escherichia coli [Homo sapiens]; wild type and mutant enzymes E69A, D100N, H73A, H74A, H73A,H74A, H91A, W81A, and G72S expressed in Escherichia coli [Pseudomonas aeruginosa]
Reaction and mechanism: 4a-hydroxytetrahydrobiopterin = 6,7-dihydrobiopterin + H2O (mechanism) [Pseudomonas aeruginosa]
Substrates and products: 4a-hydroxy-tetrahydropterin -> 7,8-dihydropterin + H2O [Homo sapiens, Pseudomonas aeruginosa]; 6(S)-methyl-4a-hydroxy-tetrahydropterin -> 6(S)-methyl-7,8-dihydropterin + H2O [Pseudomonas aeruginosa]; 6(S)-methyl-7,8-dihydropterin-4a-carbinolamine -> ? [Pseudomonas aeruginosa, Homo sapiens]
KM: 0.008 mM for 6(S)-methyl-7,8-dihydropterin-4a-carbinolamine (mutant enzyme Y69F) [Homo sapiens]; 0.01 mM for 6(S)-methyl-7,8-dihydropterin-4a-carbinolamine (mutant enzyme H79A) [Homo sapiens]; 0.018 mM for 6(S)-methyl-7,8-dihydropterin-4a-carbinolamine (mutant enzyme D60A) [Homo sapiens]; 0.02 mM for 6(S)-methyl-7,8-dihydropterin-4a-carbinolamine [Homo sapiens]; 0.02 mM for 6(S)-methyl-7,8-dihydropterin-4a-carbinolamine (wild type enzyme and mutant enzyme G72D) [Pseudomonas aeruginosa]; 0.025 mM for 6(S)-methyl-7,8-dihydropterin-4a-carbinolamine (mutant enzyme E69A) [Pseudomonas aeruginosa]; 0.025 mM for 6(S)-methyl-7,8-dihydropterin-4a-carbinolamine (wild type enzyme) [Homo sapiens]; 0.06 mM for 6(S)-methyl-7,8-dihydropterin-4a-carbinolamine (mutant enzyme H91A) [Pseudomonas aeruginosa]; 0.075 mM for 6(S)-methyl-7,8-dihydropterin-4a-carbinolamine (mutant enzyme H62A) [Homo sapiens]; 2.2 mM for 6(S)-methyl-7,8-dihydropterin-4a-carbinolamine (mutant enzyme H61A) [Homo sapiens]
Variants: D100N (the single mutants H73A and H74A and the double mutant H73A,H74A are completely inactive. The activity of the mutant enzymes H91A and E69A is 40% of the activity of the wild type enzyme. The activity of the mutant enzymes D100N is 10% of the activity of the wild type enzyme) [Pseudomonas aeruginosa]; E69A (the single mutants H73A and H74A and the double mutant H73A,H74A are completely inactive. The activity of the mutant enzymes H91A and E69A is 40% of the activity of the wild type enzyme. The activity of the mutant enzymes D100N is 10% of the activity of the wild type enzyme) [Pseudomonas aeruginosa]; H73A (the single mutants H73A and H74A and the double mutant H73A,H74A are completely inactive. The activity of the mutant enzymes H91A and E69A is 40% of the activity of the wild type enzyme. The activity of the mutant enzymes D100N is 10% of the activity of the wild type enzyme) [Pseudomonas aeruginosa]; H73A/H74A (the single mutants H73A and H74A and the double mutant H73A,H74A are completely inactive. The activity of the mutant enzymes H91A and E69A is 40% of the activity of the wild type enzyme. The activity of the mutant enzymes D100N is 10% of the activity of the wild type enzyme) [Pseudomonas aeruginosa]; H74A (the single mutants H73A and H74A and the double mutant H73A,H74A are completely inactive. The activity of the mutant enzymes H91A and E69A is 40% of the activity of the wild type enzyme. The activity of the mutant enzymes D100N is 10% of the activity of the wild type enzyme) [Pseudomonas aeruginosa]; H91A (the single mutants H73A and H74A and the double mutant H73A,H74A are completely inactive. The activity of the mutant enzymes H91A and E69A is 40% of the activity of the wild type enzyme. The activity of the mutant enzymes D100N is 10% of the activity of the wild type enzyme) [Pseudomonas aeruginosa]
Purification: wild type and mutant enzymes E69A, D100N, H73A, H74A, H91A, W81A, and G72S and double-mutant H73A,H74A expressed in Escherichia coli [Pseudomonas aeruginosa]

Rebrin, I.; Petruschka, L.; Curtius, H.Ch.; Adler, C.; Herrmann, F.H. Human liver pterin 4alpha-carbinolamine dehydratase. Purification and characterization (1992), Pteridines, 3, 55-57.
Organisms: Homo sapiens
Substrates and products: 4a-hydroxy-tetrahydrobiopterin -> 7,8-dihydrobiopterin + H2O
Specific activity: 5.2 µmol/min/mg
Source tissue: liver
Subunits: tetramer (4 * 11000, SDS-PAGE)
Molecular weight: 11000 Da (4 * 11000, SDS-PAGE); 45000 Da (gel filtration)

Ficner, R.; Sauer, U.H.; Stier, G.; Suck, D. Three-dimensional structure of the bifunctional protein PCH/DCoH, a cytoplasmic enzyme interacting with transcription factor HNF1 (1995), EMBO J., 14, 2034-2042.
Organisms: Rattus norvegicus
Localisation: cytosol; nucleus
Source tissue: liver
Crystal structure: recombinant enzyme

Koester, S.; Thoeny, B.; Macheroux, P.; Curtius, H.C.; Heizmann, C.W.; Pfleiderer, W.; Ghisla, S. Human pterin-4alpha-carbinolamine dehydratase/dimerization cofactor of hepatocyte nuclear factor-1alpha (1995), Eur. J. Biochem., 231, 414-423.
Organisms: Homo sapiens
Protein: wild type and mutant enzymes Cys81Ser and Cys81Arg
Substrates and products: 6,6-dimethyl-4a-hydroxy-tetrahydropterin -> 6,6-dimethyl-7,8-dihydropterin + H2O
Variants: C81R (mutant enzyme Cys81Arg has significantly lower activity)
Subunits: tetramer (4 * 12675, mutant enzyme C81S, electrospray-ionisation mass spectrometry); tetramer (4 * 12690, wild type enzyme, electrospray-ionisation mass spectrometry); tetramer (4 * 12744, mutant C81R, electrospray-ionisation mass spectrometry)
Molecular weight: 12675 Da (4 * 12675, mutant enzyme C81S, electrospray-ionisation mass spectrometry); 12690 Da (4 * 12690, wild type enzyme, electrospray-ionisation mass spectrometry); 12744 Da (4 * 12744, mutant C81R, electrospray-ionisation mass spectrometry)
Cloning: wild-type and mutant enzymes
Purification: wild type and mutant enzymes Cys81Ser and Cys81Arg

K๖ster, S.; Stier, G.; Ficner, R.; Hoezer, M.; Curtius, H.C.; Suck, D.; Ghisla, S. Location of the active site and proposed catalytic mechanism of pterin-4alpha-carbinolamine dehydratase (1996), Eur. J. Biochem., 241, 858-864.
Organisms: Homo sapiens, Rattus norvegicus
Reaction and mechanism: 4a-hydroxytetrahydrobiopterin = 6,7-dihydrobiopterin + H2O (the mechanism of dehydration involves base catalysis at the N(5)-H group of the substrate by His61) [Homo sapiens]
Substrates and products: 6(S)-methyl-7,8-dihydropterin-4a-carbinolamine -> ? [Homo sapiens]
KM: 0.007 mM for 6(S)-methyl-7,8-dihydropterin-4a-carbinolamine (mutant enzyme Tyr69Thr) [Homo sapiens]; 0.008 mM for 6(S)-methyl-7,8-dihydropterin-4a-carbinolamine (mutant enzyme Y69F) [Homo sapiens]; 0.01 mM for 6(S)-methyl-7,8-dihydropterin-4a-carbinolamine (mutant enzyme H79A) [Homo sapiens]; 0.012 mM for 6(S)-methyl-7,8-dihydropterin-4a-carbinolamine (mutant enzyme His79Ser) [Homo sapiens]; 0.017 mM for 6(S)-methyl-7,8-dihydropterin-4a-carbinolamine (mutant enzyme Cys81Arg) [Homo sapiens]; 0.018 mM for 6(S)-methyl-7,8-dihydropterin-4a-carbinolamine (mutant enzyme D60A) [Homo sapiens]; 0.02 mM for 6(S)-methyl-7,8-dihydropterin-4a-carbinolamine (mutant enzyme Arg87Ala) [Homo sapiens]; 0.025 mM for 6(S)-methyl-7,8-dihydropterin-4a-carbinolamine (wild type enzyme) [Homo sapiens]; 0.04 mM for 6(S)-methyl-7,8-dihydropterin-4a-carbinolamine (mutant enzyme Cys81Ser) [Homo sapiens]; 0.075 mM for 6(S)-methyl-7,8-dihydropterin-4a-carbinolamine (mutant enzyme H62A) [Homo sapiens]; 2.2 mM for 6(S)-methyl-7,8-dihydropterin-4a-carbinolamine (mutant enzyme H61A) [Homo sapiens]
Source tissue: liver [Homo sapiens, Rattus norvegicus]
Variants: E57A (the His79Ala mutant and the His79Ser mutant exhibit about 40% the activity of the wild-type enzyme. In the mutant enzymes His61Ala and His62Ala the activity is reduced to 10%. In the mutant enzymes Asp60Ala and Arg87Ala the activity is reduced to 30%. The Glu57Ala mutant and the His61Ala,His62Ala double mutant show no activity) [Homo sapiens]; H61A (the His79Ala mutant and the His79Ser mutant exhibit about 40% the activity of the wild-type enzyme. In the mutant enzymes His61Ala and His62Ala the activity is reduced to 10%. In the mutant enzymes Asp60Ala and Arg87Ala the activity is reduced to 30%. The Glu57Ala mutant and the His61Ala,His62Ala double mutant show no activity) [Homo sapiens]; H61A/H62A (the His79Ala mutant and the His79Ser mutant exhibit about 40% the activity of the wild-type enzyme. In the mutant enzymes His61Ala and His62Ala the activity is reduced to 10%. In the mutant enzymes Asp60Ala and Arg87Ala the activity is reduced to 30%. The Glu57Ala mutant and the His61Ala,His62Ala double mutant show no activity) [Homo sapiens]; H62A (the His79Ala mutant and the His79Ser mutant exhibit about 40% the activity of the wild-type enzyme. In the mutant enzymes His61Ala and His62Ala the activity is reduced to 10%. In the mutant enzymes Asp60Ala and Arg87Ala the activity is reduced to 30%. The Glu57Ala mutant and the His61Ala,His62Ala double mutant show no activity) [Homo sapiens]; H79A (the His79Ala mutant and the His79Ser mutant exhibit about 40% the activity of the wild-type enzyme. In the mutant enzymes His61Ala and His62Ala the activity is reduced to 10%. In the mutant enzymes Asp60Ala and Arg87Ala the activity is reduced to 30%. The Glu57Ala mutant and the His61Ala,His62Ala double mutant show no activity) [Homo sapiens]; H79S (the His79Ala mutant and the His79Ser mutant exhibit about 40% the activity of the wild-type enzyme. In the mutant enzymes His61Ala and His62Ala the activity is reduced to 10%. In the mutant enzymes Asp60Ala and Arg87Ala the activity is reduced to 30%. The Glu57Ala mutant and the His61Ala,His62Ala double mutant show no activity) [Homo sapiens]
Cloning: wild-type and mutant enzymes [Homo sapiens]

Davis, M.D.; Kaufman, S.; Milstien, S. Distribution of 4a-hydroxytetrahydropterin dehydratase in rat tissues (1992), FEBS Lett., 302, 73-76.
Organisms: Rattus norvegicus
Natural substrates and products: the enzyme may not play an important role in the regulation of the synthesis of those neurotransmitters which are derived from the hydroxylated aromatic amino acids
Source tissue: kidney; liver

Ficner, R.; Sauer, U.H.; Ceska, T.A.; Stier, G.; Suck, D. Crystallization and preliminary crystallographic studies of recombinant dimerization cofactor of transcription factor HNF1/pterin-4alpha-carbinolamine dehydratase from liver (1995), FEBS Lett., 357, 62-64.
Organisms: Rattus norvegicus
Localisation: cytoplasm; nucleus
Source tissue: liver
Cloning: overexpression in Escherichia coli
Purification: recombinant enzyme

Johen, G.; Kowlessur, D.; Citron, B.A.; Kaufman, S. Characterization of the wild-type form of 4a-carbinolamine dehydratase and two naturally occuring mutants associated with hyperphenylalaninemia (1995), Proc. Natl. Acad. Sci. USA, 92, 12384-12388.
Organisms: Homo sapiens
Natural substrates and products: the mutant enzyme form C82R and the 18-amino acid-truncated mutant Glu87-termination occur naturally associated with hyperphenyalaninemia
Substrates and products: 4a-hydroxytetrahydrobiopterin -> ?
KM: 0.0047 mM for 4a-hydroxytetrahydrobiopterin (mutant enzyme C82R); 0.0052 mM for 4a-hydroxytetrahydrobiopterin (wild type enzyme)
Variants: C82R (mutant enzyme C82R reveals 60% decrease in Vmax and a slight decrease in Km-value for 4a-hydroxytetrahydrobiopterin. The susceptibility to proteolysis of mutant C82R, however is markedly increased compared with the wild type enzyme)
Cloning: the 18 amino acid-truncated mutant E87T cannot be overexpressed in Escherichia coli; wild type and mutant enzyme C82R overexpressed in Escherichia coli

Citron, B.A.; Davis, M.D.; Milstien, S.; Gutierrez, J.; Mendel, D.B.; Crabtree, G.R.; Kaufman, S. Identity of 4a-carbinolamine dehydratase, a component of the phenylalanine hydroxylation system, and DCoH, a transregulator of homeodomain proteins (1992), Proc. Natl. Acad. Sci. USA, 89, 11891-11894.
Organisms: Homo sapiens
Substrates and products: 4a-hydroxy-tetrahydrobiopterin -> 7,8-dihydrobiopterin + H2O
Localisation: nucleus

Rebrin, I.; Bailey, S.W.; Boerth, S.R.; Ardell, M.D.; Ayling, J.E. Catalytic characterization of 4alpha-hydroxytetrahydropterin dehydratase (1995), Biochemistry, 34, 5801-5810.
Organisms: Rattus norvegicus
Natural substrates and products: the enzyme is essential in vivo to prevent rearrangement of 4a-hydroxy-6(R)-tetrahydrobiopterin and to maintain the supply of tetrahydrobiopterin cofactor for hydroxylases under conditions where the nonenzymatic rate would be inadequate
Substrates and products: 4a(R)-hydroxy-6(S)-propyltetrahydropterin -> quinoid 6(S)-propyldihydropterin; 4a-Hydroxy-6(R)-dihydroxypropyltetrahydropterin -> ?; 4a-Hydroxy-6(S)-methyltetrahydropterin -> Quinoid 6(S)-methyldihydropterin; 4a-Hydroxy-6(S)-propyltetrahydropterin -> Quinoid 6(S)-propyldihydropterin
Metals and ions: contains no metals
Inhibitors (-): Quinoid 6(S)-methyldihydropterin; Quinoid 6(S)-propyldihydropterin
KM: 0.0015 mM for 4a(R)-hydroxy-6(S)-propyltetrahydropterin (pH 8.4 or pH 7.4); 0.0025 mM for 4a-Hydroxy-6(S)-methyltetrahydropterin (pH 8.4 or pH 7.4)
Source tissue: liver
Names used: the enzyme has identical amino acid sequence to DCoH, the dimerization cofactor of the transcription regulator, HNF-1alpha

Kim, J.L.; Burley, S.K.; Hughes, H. PCH/DCoH: more than a second molecular saddle (1995), Curr. Biol., 3, 531-534.
Organisms: Rattus norvegicus

Rebrin, I.; Thoeny, B.; Bailey, S.W.; Ayling, J.E. Stereospecificity and catalytic function of histidine residues in 4alpha-hydroxy-tetrahydropterin dehydratase/DCoH (1998), Biochemistry, 37, 11246-11254.
Organisms: Rattus norvegicus
Protein: Pcbd1 (P61459)
Reaction and mechanism: 4a-hydroxytetrahydrobiopterin = 6,7-dihydrobiopterin + H2O (His61 and His79 act as acid catalysts for the stereospecific elimination of the 4a(R)- and 4a(S)-hydroxyl groups, respectively. The role of His62 is primarily binding substrate with additional component of base catalysis)
Substrates and products: 4a(R)-hydroxy-6(S)-methyltetrahydropterin -> quinoid 6(S)-methyldihydropterin; 4a(S)-hydroxy-6(R)-methyltetrahydropterin -> quinoid 6(R)-methyldihydropterin; 4a-Hydroxy-6(S)-methyltetrahydropterin -> Quinoid 6(S)-methyldihydropterin
Inhibitors (-): diethyldicarbonate (inactivation is complete when about 1.2 His per subunit are derivatized); Quinoid 6(S)-propyldihydropterin
KM: 0.0015 mM for 4a(S)-hydroxy-6(R)-methyltetrahydropterin (wild type enzyme); 0.0025 mM for 4a(S)-hydroxy-6(R)-methyltetrahydropterin (mutant enzyme H79A); 0.006 mM for 4a(R)-hydroxy-6(S)-methyltetrahydropterin (wild type enzyme); 0.03 mM for 4a(S)-hydroxy-6(R)-methyltetrahydropterin (mutant enzyme H62A); 330 mM for 4a(R)-hydroxy-6(S)-methyltetrahydropterin (mutant enzyme H62A); 390 mM for 4a(R)-hydroxy-6(S)-methyltetrahydropterin (mutant enzyme H61A)
kcat: 2.4 s-1 for 4a(S)-hydroxy-6(R)-methyltetrahydropterin (mutant enzyme H62A); 7.5 s-1 for 4a(S)-hydroxy-6(R)-methyltetrahydropterin (mutant enzyme H79A); 8.6 s-1 for 4a(R)-hydroxy-6(S)-methyltetrahydropterin (mutant enzyme H61A); 8.9 s-1 for 4a(R)-hydroxy-6(S)-methyltetrahydropterin (mutant enzyme H62A); 10 s-1 for 4a(R)-hydroxy-6(S)-methyltetrahydropterin (wild type enzyme); 10 s-1 for 4a(S)-hydroxy-6(R)-methyltetrahydropterin (wild type enzyme)
Source tissue: liver
Variants: H61A (mutant enzyme H61A shows no dehydratase activity with 4a(R)-hydroxy-6(R)-methyltetrahydropterin. Mutant enzyme H79A shows no dehydratase activity with 4a(S)-hydroxy-6(R)-methyltetrahydropterin. The Km-value for 4a(S)-hydroxy-6(R)-methyltetrahydropterin is comparable to the Km-value of the wild type enzyme. The turnover number of the mutant enzyme H62A is 24% of that with the wild type enzyme for the 4a(R),6(S)-isomer and the 4a(S),6(R)-isomer)
Subunits: tetramer (4 * 12000, SDS-PAGE); tetramer (4 * 11800, mutant enzyme H61A, H62A and H79A, electrospray mass spectrometry); tetramer (4 * 11867, wild type enzyme, electrospray mass spectrometry)
Molecular weight: 11800 Da (4 * 11800, mutant enzyme H61A, H62A and H79A, electrospray mass spectrometry); 11867 Da (4 * 11867, wild type enzyme, electrospray mass spectrometry); 12000 Da (4 * 12000, SDS-PAGE); 46000 Da (HPLC gel filtration)

Connolly, E.; Donlon, J. Effects of dietary glycerol on the expression of pterin carbinolamine dehydratase in the rat (2003), Biochem. J., 373, 993-997.
Organisms: Rattus norvegicus
Protein: male sprague-dawley rats
Natural substrates and products: enzyme plays a role in the regulation of expression of phenylalanine hydroxylase via transcription factor HNF1alpha
Substrates and products: (6R)-6-(L-erythro-1,2-dihydroxypropyl)-5,6,7,8-tetrahydro-4a-hydroxypterin -> (6R)-6-(L-erythro-1,2-dihydroxypropyl)-7,8-dihydro-6H-pterin + H2O
Activators (+): glycerol (leads to a slight increase in enzyme activity only in the kidney, not in liver, when feeded as a 40% glycerol diet)
Inhibitors (-): glycerol (dietary glycerol leads to a small reduction in the mRNA level of the enzyme PCD/DCoH only in the liver, not in kidney, 40% glycerol diet lead to 2.5fold reduced activity in liver cytosol)
Specific activity: 0.0044 µmol/min/mg (renal cytosol); 0.0134 µmol/min/mg (hepatic cytosol)
Localisation: cytosol
Source tissue: kidney; liver
Names used: the enzyme is identical with the dimerization cofactor DCoH, a cofactor for the hepatocyte nuclear factor 1alpha, HNF1alpha, which is essential for expression of phenylalanine hydroxylase PAH EC 1.14.16.1; PCD; PCD/DCoH; Pterin-4a-carbinolamine dehydratase

Rose, R.B.; Pullen, K.E.; Bayle, J.H.; Crabtree, G.R.; Alber, T. Biochemical and structural basis for partially redundant enzymatic and transcriptional functions of DCoH and DCoH2 (2004), Biochemistry, 43, 7345-7355.
Organisms: Mus musculus
Protein: Pcbd2 (Q9CZL5) (DcoH2 (dimerization cofactor of HNF1alpha))
Subunits: tetramer (DcoH2 (dimerization cofactor of HNF1alpha), forms a tetramer, readily disproportionates and forms a 2:2 complex with HNF1 in vitro)
Crystal structure: hanging-drop vapor diffusion method at 4°C, 1.6 A resolution crystal structure, space group P3(1)21, unit cell length: a = b = 57.92 A, c = 114.63 A
Purification: DcoH2 (dimerization cofactor of HNF1alpha)
Names used: DcoH2 (dimerization cofactor of HNF1alpha)

Song, J.; Xia, T.; Jensen, R.A. PhhB, a Pseudomonas aeruginosa homolog of mammalian pterin 4alpha-carbinolamine dehydratase/DCoH, does not regulate expression of phenylalanine hydroxylase at the transcriptional level (1999), J. Bacteriol., 181, 2789-2796.
Organisms: Pseudomonas aeruginosa
Natural substrates and products: both PhhB and phenylalanine hydroxylase (PhhA) are induced coordinately in the presence of either L-tyrosine or L-phenylalanine, but PhhB exhibits a significant basal level of activity that is lacking for PhhA. PhhA and PhhB form a protein-protein complex
Names used: PhhB

Thoeny, B.; Blau, N. Mutations in the BH4-metabolizing genes GTP cyclohydrolase I, 6-pyruvoyl-tetrahydropterin synthase, sepiapterin reductase, carbinolamine-4a-dehydratase, and dihydropteridine reductase (2006), Hum. Mutat., 27, 870-878.
Organisms: Homo sapiens
Variants: C82R (mutant enzyme expressed as a soluble form has 40% of normal activity); E97K (a biopsy of duodenal mucosa from a patient with homozygous E97K mutation has 17% of normal activity); nine different mutations detected in patients with PCD deficiency. All these mutations are associated with a benign form of tetrahydrobiopterin deficiency, characterized by persistent urinary excretion of 7-substituted biopterin (primapterin or primapterinuria) and transient hyperphenylalaninemia. Most of the mutations recognized in patients with PCD deficiency are either a single amino acid change or a stop codon
Names used: carbinolamine-4a-dehydratase

Hevel, J.M.; Stewart, J.A.; Gross, K.L.; Ayling, J.E. Can the DCoHalpha isozyme compensate in patients with 4a-hydroxy-tetrahydrobiopterin dehydratase/DCoH deficiency? (2006), Mol. Genet. Metab., 88, 38-46.
Organisms: Homo sapiens
Natural substrates and products: dehydratase/DCoHalpha, has the kinetic properties necessary for regenerating tetrahydrobiopterin cofactor for phenylalanine hydroxylase. Properties of dehydratase/DCoHalpha are consistent with the hypothesis that the activity of this isozyme could account for the relatively mild symptoms reported for patients with a defect in dehydratase/DCoH
Substrates and products: 4a-Hydroxy-6(S)-methyltetrahydropterin -> Quinoid 6(S)-methyldihydropterin; 4alpha-hydroxy-6(S)-methyltetrahydropterin -> ?
KM: 0.003 mM for 4a-Hydroxy-6(S)-methyltetrahydropterin (10°C, pH 7.4)
Subunits: dimer (DCoHalpha)
Stability: no decrease in activity upon dilution and storage at 4°C
Storage: 4°C, stable
Purification: recombinant
Names used: DCoHalpha

Hevel, J.M.; Pande, P.; Viera-Oveson, S.; Sudweeks, T.J.; Jaffree, L.S.; Hansen, C.M.; Ayling, J.E. Determinants of oligomerization of the bifunctional protein DCoHalpha and the effect on its enzymatic and transcriptional coactivator activities (2008), Arch. Biochem. Biophys., 477, 356-362.
Organisms: Homo sapiens
Protein: PCBD2 (Q9H0N5)
Substrates and products: (6R)-6-(L-erythro-1,2-dihydroxypropyl)-5,6,7,8-tetrahydro-4a-hydroxypterin -> (6R)-6-(L-erythro-1,2-dihydroxypropyl)-7,8-dihydro-6H-pterin + H2O; DCoHalpha is coactivator of HNF1alpha-depndent transcription
KM: 0.004 mM for (6R)-6-(L-erythro-1,2-dihydroxypropyl)-5,6,7,8-tetrahydro-4a-hydroxypterin (wild-type); 0.0044 mM for (6R)-6-(L-erythro-1,2-dihydroxypropyl)-5,6,7,8-tetrahydro-4a-hydroxypterin (Q45R/K98Q); 0.0052 mM for (6R)-6-(L-erythro-1,2-dihydroxypropyl)-5,6,7,8-tetrahydro-4a-hydroxypterin (N61D); 0.0053 mM for (6R)-6-(L-erythro-1,2-dihydroxypropyl)-5,6,7,8-tetrahydro-4a-hydroxypterin (N61D/Q45R/K98Q)
kcat: 23 s-1 for (6R)-6-(L-erythro-1,2-dihydroxypropyl)-5,6,7,8-tetrahydro-4a-hydroxypterin (N61D); 23 s-1 for (6R)-6-(L-erythro-1,2-dihydroxypropyl)-5,6,7,8-tetrahydro-4a-hydroxypterin (N61D/Q45R/K98Q); 23 s-1 for (6R)-6-(L-erythro-1,2-dihydroxypropyl)-5,6,7,8-tetrahydro-4a-hydroxypterin (Q45R/K98Q); 24 s-1 for (6R)-6-(L-erythro-1,2-dihydroxypropyl)-5,6,7,8-tetrahydro-4a-hydroxypterin (wild-type)
Variants: 3 residues, Asn61, Gln45, and Lys98 in DCoHalpha play a role in oligomeric flexibility, which enables DCoHalpha to more readily interact with HNF1alpha and increase DNA binding; N61D (The decreased ability of the N61D mutant to affect HNF1alpha-dependent DNA binding is likely a direct result of altered quaternary structure.); N61D/Q45R/K98Q (site-directed mutagenesis, triple DCoHa mutant (Q45R/K98Q/N61D) is unable to affect HNF1alpha-dependent DNA binding in vitro.); Q45R/K98Q (mutant Q45R/K98Q is not able to affect HNF1alpha-dependent DNA binding in vitro)
Subunits: dimer (tetramer-dimer equilibrium at lower concentration, wild-type); tetramer (high concentration, wild-type); tetramer (mutant enzyme N61D/Q45R/K98Q shows no evidence of a dimeric spiecies); tetramer (mutant enzyme Q45R/K98Q shows no evidence of a dimeric spiecies)
Storage: mutant proteins require the inclusion of 10% glycerol in the storage buffer to maintain solubility
Cloning: expression in Escherichia coli BL21(DE3)pLysS
Purification: at 4°C
Names used: 4a-Hydroxytetrahydrobiopterin dehydratase; DCoHalpha

Cameron, S.; Fyffe, S.A.; Goldie, S.; Hunter, W.N. Crystal structures of Toxoplasma gondii pterin-4a-carbinolamine dehydratase and comparisons with mammalian and parasite orthologues (2008), Mol. Biochem. Parasitol., 158, 131-138.
Organisms: Toxoplasma gondii
Protein: pcd (Q2Q449)
Subunits: tetramer (asymmetric unit contains two subunits 2 * 24200)
Molecular weight: 24200 Da (asymmetric unit contains two subunits 2 * 24200); 46000 Da (gel filtration)
Crystal structure: sitting drop vapour diffusion, 2V6S: 1.4 M ammonium sulfate, 1 M lithium sulfate, 2 mM 7,8-dihydrobiopterin, pH 7.6, space group P 43 21 2, resolution 2.22 A, complex with substrate-like ligand 7,8-dihydrobiopterin TgPCD:BH2 complex 2V6T: 0.4 M potassium-sodium tartrate, pH 7.6, space group P 43 21 2, resolution 3.1 A, apo-enzyme 2V6U: 1.4 M ammonium sulfate, 1 M lithium sulfate, pH 7.6, space group P 43 21 2, resolution 1.6 A
Cloning: expression in Escherichia coli BL21 (DE3). There is a high degree of structural similarity between Toxoplasma gondii PCD and the mammalian orthologue, Rattus norvegicus PCD, which is identical to the human enzyme
Purification: by affinity chromatography over a HisTrap nickel chelating column, followed by TEV cleavage/dialysis at 4°C overnight and then further passage over the a HisTrap nickel column to remove the tag, contaminants and the His-tagged TEV protease. A final purification step using a Superdex 75 size-exclusion column is performed
Names used: PCD; Pterin-4a-carbinolamine dehydratase

Pribat, A.; Blaby, I.K.; Lara-Nunez, A.; Gregory, J.F.; de Crecy-Lagard, V.; Hanson, A.D. FolX and FolM are essential for tetrahydromonapterin synthesis in Escherichia coli and Pseudomonas aeruginosa (2010), J. Bacteriol., 192, 475-482.
Organisms: Pseudomonas aeruginosa
Function: physiological function (expression of phenylalanine hydroxylase, PhhA (whereby folX and folM are essential for its function), plus the recycling enzyme pterin 4a-carbinolamine dehydratase, PhhB, rescue tyrosine auxotrophy in Escherichia coli)
Cloning: plasmids pJS11, which carries phhA, and pBluescript, carrying phhB transformed simultaneously by electroporation into Escherichia coli strains JP2255, JP2255 folM, and JP2255 folX
Names used: PhhB; pterin 4a-carbinolamine dehydratase

Longo, N. Disorders of biopterin metabolism (2009), J. Inherit. Metab. Dis., 32, 333-342.
Organisms: Homo sapiens
Substrates and products: pterin-4alpha-carbinolamine -> quininoid dihydropterin + H2O
Function: malfunction (PCD deficiency causes in newborns a mild form of hyperphenylalaninaemia with persistent high urinary levels of primapterin. Affected patients appear completely normal, but have elevated phenylalanine levels at birth, which normalize after few months of life and remain normal or just above the normal range of phenylalanine with an unrestricted diet); physiological function (PCD is required for the regeneration of tetrahydrobiopterin after phenylalanine hydroxylation. PCD can dimerize with HNF-1a and work as a transcription factor)
Names used: PCD; Pterin-4alpha-carbinolamine dehydratase

Rho, H.; Jones, C.N.; Rose, R.B. Kinetic stability may determine the interaction dynamics of the bifunctional protein DCoH1, the dimerization cofactor of the transcription factor HNF-1alpha (2010), Biochemistry, 49, 10187-10197.
Organisms: Rattus norvegicus
Function: metabolism (the PCD activity of the homoteterameric enzyme is involved in the aromatic amino acid metabolism); physiological function (the bifunctional protein shows two disparate functions, i.e. dimerization cofactor of HNF-1, DCoH1, and pterin-4a-carbinolamine dehydratase, PCD, that are associated with a change in oligomeric state between dimer and tetramer, overview. The PCD activity of homotetramers aids in aromatic amino acidmetabolism)
Variants: T51S (the point mutation at the enzyme tetramer interface overcomes the dissociation barrier of the homotetramer and increases the interaction with HNF-1alpha. Presence of an ordered water molecule at the tetramer interface, which may destabilize the homotetramer)
Crystal structure: purified recombinnat detagged mutant T51S enzyme, 13 mg/ml protein from 0.1 M HEPES-Na, pH 7.5, 2% v/v PEG 400, and 2.0 M ammonium sulfate, X-ray diffraction structure determination and analysis at 1.8 A resolution
Cloning: expression in Escherichia coli as GST-tagged enzyme
Purification: recombinant GST-tagged enzyme from Escherichia coli by glutathione affinity chromatography, tag cleavage by thrombin, and p-aminobenzamidine affinity chromatography
Renaturation: DCoH2 unfolding through guanidine is reversible, kinetics, equilibrium unfolding data fit to a two-state model with no apparent intermediate, but folding intermediates are detectable. Proposal of an unfolding pathway in which the tetramer unfolds slowly, but the dimer folds reversibly
Names used: PCD; Pterin-4a-carbinolamine dehydratase